ELAC2: pathway-derived functional interactions
Reactome functional interaction network. Organism: Homo sapiens.

- ELAC2 is acted on by [activation] HSD17B10, PRORP, TRMT10C.